(4Z,7Z,10Z,13Z,16Z)-docosapentaenoate biosynthesis (6-desaturase)

13 reactions in ModelSEED biochemistry, ordered through shared intermediates.

1. R07953 (rxn07743): Acetyl-CoA + (4Z,7Z,10Z,13Z,16Z)-Docosapentaenoyl-CoA <=> CoA + (6Z,9Z,12Z,15Z,18Z)-3-Oxotetracosapenta-6,9,12,15,18-enoyl-CoA. EC 2.3.1.16; dG'0 7.4 +/- 0.4 kcal/mol (eQuilibrator)
2. unnamed reaction (rxn43458): NAD + (3S,6Z,9Z,12Z,15Z,18Z)-3-hydroxytetracosa-6,9,12,15,18-pentaenoyl-CoA <=> NADH + H+ + (6Z,9Z,12Z,15Z,18Z)-3-Oxotetracosapenta-6,9,12,15,18-enoyl-CoA. dG'0 6.4 +/- 0.3 kcal/mol (eQuilibrator)
3. unnamed reaction (rxn45044): (3R,9Z,12Z,15Z,18Z)-3-hydroxytetracosa-9,12,15,18-tetraenoyl-CoA <=> H2O + (2E,9Z,12Z,15Z,18Z)-tetracosa-2,9,12,15,18-pentaenoyl-CoA. dG'0 0.6 +/- 0.4 kcal/mol (eQuilibrator)
4. unnamed reaction (rxn48250): NADPH + H+ + (2E,9Z,12Z,15Z,18Z)-tetracosa-2,9,12,15,18-pentaenoyl-CoA => NADP + (9Z,12Z,15Z,18Z)-Tetracosatetraenoyl-CoA. dG'0 -15.5 +/- 0.4 kcal/mol (eQuilibrator)
5. unnamed reaction (rxn42505): O2 + 2 H+ + (9Z,12Z,15Z,18Z)-Tetracosatetraenoyl-CoA + 2 FERROCYTOCHROME-B5 <=> 2 H2O + (6Z,9Z,12Z,15Z,18Z)-Tetracosapentaenoyl-CoA + 2 FERRICYTOCHROME-B5. EC 1.14.19.3
6. unnamed reaction (rxn43751): O2 + (6Z,9Z,12Z,15Z,18Z)-Tetracosapentaenoyl-CoA => H2O2 + (2E,6Z,9Z,12Z,15Z,18Z)-Tetracosahexa-2,6,9,12,15,18-enoyl-CoA
7. unnamed reaction (rxn45649): (3S,6Z,9Z,12Z,15Z,18Z)-3-hydroxytetracosa-6,9,12,15,18-pentaenoyl-CoA <=> H2O + (2E,6Z,9Z,12Z,15Z,18Z)-Tetracosahexa-2,6,9,12,15,18-enoyl-CoA. dG'0 0.6 +/- 0.4 kcal/mol (eQuilibrator)
8. unnamed reaction (rxn45443): H+ + Malonyl-CoA + Arachidonyl-CoA <=> CoA + CO2 + (7Z,10Z,13Z,16Z)-3-oxodocosa-7,10,13,16-tetraenoyl-CoA
9. unnamed reaction (rxn47687): NADP + (3R)-hydroxyadrenoyl-CoA <=> NADPH + H+ + (7Z,10Z,13Z,16Z)-3-oxodocosa-7,10,13,16-tetraenoyl-CoA. dG'0 6.4 +/- 0.3 kcal/mol (eQuilibrator)
10. unnamed reaction (rxn45872): (3R)-hydroxyadrenoyl-CoA <=> H2O + (2E,7Z,10Z,13Z,16Z)-docosa-2,7,10,13,16-pentaenoyl-CoA. dG'0 0.6 +/- 0.4 kcal/mol (eQuilibrator)
11. unnamed reaction (rxn41107): NADPH + H+ + (2E,7Z,10Z,13Z,16Z)-docosa-2,7,10,13,16-pentaenoyl-CoA => NADP + (7Z,10Z,13Z,16Z)-Docosatetraenoyl-CoA. EC 1.3.1.93; dG'0 -15.5 +/- 0.4 kcal/mol (eQuilibrator)
12. unnamed reaction (rxn47640): H+ + Malonyl-CoA + (7Z,10Z,13Z,16Z)-Docosatetraenoyl-CoA <=> CoA + CO2 + (9Z,12Z,15Z,18Z)-3-oxotetracosa-9,12,15,18-tetraenoyl-CoA
13. unnamed reaction (rxn47176): NADP + (3R,9Z,12Z,15Z,18Z)-3-hydroxytetracosa-9,12,15,18-tetraenoyl-CoA <=> NADPH + H+ + (9Z,12Z,15Z,18Z)-3-oxotetracosa-9,12,15,18-tetraenoyl-CoA. dG'0 6.3 +/- 0.3 kcal/mol (eQuilibrator)

Classes: Polyunsaturated Fatty Acid Biosynthesis; Unsaturated Fatty Acid Biosynthesis; Fatty Acid Biosynthesis; Fatty Acid and Lipid Biosynthesis